Thiamine diphosphate biosynthesis in Coprothermobacter proteolyticus (strain ATCC 35245 / DSM 5265 / OCM 4 / BT)

Class: Cofactor biosynthesis

Sub-pathway: 4-methyl-5-(2-phosphoethyl)-thiazole from 5-(2-hydroxyethyl)-4-methylthiazole
Step 1 of 1: Hydroxyethylthiazole kinase, gene thiM (COPRO5265_0005), UniProt B5Y6I0, EC 2.7.1.50
  5-(2-hydroxyethyl)-4-methylthiazole + ATP = 4-methyl-5-(2-phosphooxyethyl)-thiazole + ADP + H(+) [RHEA:24212]
  Cofactors: Mg(2+)
  Function: Catalyzes the phosphorylation of the hydroxyl group of 4-methyl-5-beta-hydroxyethylthiazole (THZ).
  Evidence for the pathway: by sequence model

Sub-pathway: thiamine phosphate from 4-amino-2-methyl-5-diphosphomethylpyrimidine and 4-methyl-5-(2-phosphoethyl)-thiazole
Step 1 of 1: Thiamine-phosphate synthase, gene thiE (COPRO5265_0006), UniProt B5Y6I1, EC 2.5.1.3
  2-[(2R,5Z)-2-carboxy-4-methylthiazol-5(2H)-ylidene]ethyl phosphate + 4-amino-2-methyl-5-(diphosphooxymethyl)pyrimidine + 2 H(+) = thiamine phosphate + CO2 + diphosphate [RHEA:47844]
  2-(2-carboxy-4-methylthiazol-5-yl)ethyl phosphate + 4-amino-2-methyl-5-(diphosphooxymethyl)pyrimidine + 2 H(+) = thiamine phosphate + CO2 + diphosphate [RHEA:47848]
  4-methyl-5-(2-phosphooxyethyl)-thiazole + 4-amino-2-methyl-5-(diphosphooxymethyl)pyrimidine + H(+) = thiamine phosphate + diphosphate [RHEA:22328]
  Cofactors: Mg(2+)
  Function: Condenses 4-methyl-5-(beta-hydroxyethyl)thiazole monophosphate (THZ-P) and 2-methyl-4-amino-5-hydroxymethyl pyrimidine pyrophosphate (HMP-PP) to form thiamine monophosphate (TMP).
  Evidence for the pathway: by sequence model
